Fabrication, DFT Calculation, and Molecular Docking of Two Fe(III) Imine Chelates as Anti-COVID-19 and Pharmaceutical Drug Candidate
PMC8999679
